A KEGG module

Required orthologs, block by block
1) Anoxygenic photosystem I (M00598)
2) Reductive citrate cycle (Arnon-Buchanan cycle) (M00173)

Logical definition
M00598 M00173

Organisms with the complete set
* 10 genomes: Bacteria 10
* Including Chlorobaculum tepidum, Chlorobaculum parvum, Chlorobium phaeobacteroides DSM 266, Chlorobium phaeobacteroides BS1, Chlorobium limicola, Pelodictyon luteolum

The module described above: Anoxygenic photosynthesis in green sulfur bacteria
KEGG module M00614
Class: Signature modules > Module set > Metabolic capacity
